Pathway figure: Aspergillus derived mycotoxins in food and the environment: Prevalence, detection, and toxicity
Paper: Aspergillus derived mycotoxins in food and the environment: Prevalence, detection, and toxicity. Vishwambar Navale, et al. Toxicol Rep. 2021;8:1008-1030. PMC8363598, F2
Possible Mus musculus genes, matched automatically to the figure's text: Om, st, oh, Cm

Caption: Biosynthetic gene cluster A, and the aflatoxin biosynthetic pathway (B) gene cluster in Aspergillus parasiticus and Aspergillus flavus [].
